Mitochondrial biogenesis

Organism: Homo sapiens
Source: Reactome R-HSA-1592230; GO: mitochondrion organization (GO:0007005)

Parent pathway: Organelle biogenesis and maintenance
Child pathways:
- Cristae formation
- Activation of PPARGC1A (PGC-1alpha) by phosphorylation
- Transcriptional activation of mitochondrial biogenesis

Mitochondrial biogenesis and remodeling occur in response to exercise and redox state (reviewed in Scarpulla et al. 2012, Handy and Loscalzo 2012, Piantadosi and Suliman 2012, Scarpulla 2011, Wenz et al. 2011, Bo et al. 2010, Jornayvaz and Shulman 2010, Ljubicic et al. 2010, Hock and Kralli 2009, Canto and Auwerx 2009, Lin 2009, Scarpulla 2008, Ventura-Clapier et al. 2008). It is hypothesized that calcium influx and energy depletion are the signals that initiate changes in gene expression leading to new mitochondrial proteins. Energy depletion causes a reduction in ATP and an increase in AMP which activates AMPK. AMPK in turn phosphorylates the coactivator PGC-1alpha (PPARGC1A), one of the master regulators of mitochondrial biosynthesis. Likewise, p38 MAPK is activated by muscle contraction (possibly via calcium and CaMKII) and phosphorylates PGC-1alpha. CaMKIV responds to intracellular calcium by phosphorylating CREB, which activates expression of PGC-1alpha.
Deacetylation of PGC-1alpha by SIRT1 may also play a role in activation (Canto et al. 2009, Gurd et al. 2011), however Sirt11 deacetylation of Ppargc1a in mouse impacted genes related to glucose metabolism rather than mitochondrial biogenesis (Rodgers et al. 2005) and mice lacking SIRT1 in muscle had normal levels of mitochondrial biogenesis in response to exercise (Philp et al. 2011) so the role of deacetylation is not fully defined. PGC-1beta and PPRC appear to act similarly to PGC-1alpha but they have not been as well studied.
Phosphorylated PGC-1alpha does not bind DNA directly but instead interacts with other transcription factors, notably NRF1 and NRF2 (via HCF1). NRF1 and NRF2 together with PGC-1alpha activate the transcription of nuclear-encoded, mitochondrially targeted proteins such as TFB2M, TFB1M, and TFAM.
Evidence (PubMed): 21543634, 22265687, 22146081, 19575678, 21757760, 21629705, 19276888, 20933024, 19262508, 20533901, 19682549, 19008463, 22817841, 19076454, 15744310, 18430751, 20649548

Genes (sub-pathways included) (95): ACSS2, ALAS1, APOO, APOOL, ATF2, ATP5F1A, ATP5F1B, ATP5F1C, ATP5F1D, ATP5F1E, ATP5MC1, ATP5MC2, ATP5MC3, ATP5ME, ATP5MF, ATP5MG, ATP5MJ, ATP5MK, ATP5PB, ATP5PD, ATP5PF, ATP5PO, ATP6, ATP8, CALM1, CAMK4, CARM1, CHCHD3, CHCHD6, CHD9, CREB1, CREBBP, CRTC1, CRTC2, CRTC3, CYCS, DMAC2L, DNAJC11, ESRRA, GABPA, GABPB1, GLUD1, GLUD2, HCFC1, HDAC3, HELZ2, HSPA9, IDH2, IMMT, MAPK11, MAPK12, MAPK14, MED1, MEF2C, MEF2D, MICOS10, MICOS13, MTERF1, MTX1, MTX2, NCOA1, NCOA2, NCOA6, NCOR1, NR1D1, NRF1, PERM1, POLG2, POLRMT, PPARA, PPARGC1A, PPARGC1B, PPRC1, PRKAA2, PRKAB1, PRKAB2, PRKAG1, PRKAG2, PRKAG3, RXRA, SAMM50, SIRT3, SIRT4, SIRT5, SMARCD3, SOD2, SSBP1, TBL1X, TBL1XR1, TFAM, TFB1M, TFB2M, TGS1, TMEM11, TWNK